A biochemical reaction

Equation
Acetone + NADPH + H+ <=> Propan-2-ol + NADP+

Compounds
* NADPH (C00005, C21H30N7O17P3)
* NADP+ (C00006, C21H29N7O17P3)
* H+ (C00080, H)
* Acetone (C00207, C3H6O)
* Propan-2-ol (C01845, C3H8O)

Substrate-product pairs
* NADPH / NADP+ (RC00001)
* Acetone / Propan-2-ol (RC00545)

Pathways
* Butanoate metabolism (map00650)
* Metabolic pathways (map01100)

Name of this reaction: propan-2-ol:NADP+ oxidoreductase
KEGG reaction R01550

Enzymes
* isopropanol dehydrogenase (NADP+) (EC 1.1.1.80)

Orthologs
* isopropanol dehydrogenase (NADP+) (adh, K23259)

Cross-references
* RHEA: 21795
